Pathway: tetrahydrofolate interconversion
Organism: Alkaliphilus oremlandii (strain OhILAs) (Clostridium oremlandii (strain OhILAs))

Class: One-carbon metabolism

Member: Formate--tetrahydrofolate ligase, gene fhs (Clos_2127), UniProt A8MIN1, EC 6.3.4.3
  (6S)-5,6,7,8-tetrahydrofolate + formate + ATP = (6R)-10-formyltetrahydrofolate + ADP + phosphate [RHEA:20221]
  Evidence for the pathway: by sequence model
Member: Bifunctional protein FolD, gene folD (Clos_0249), UniProt A8MKZ5, EC 1.5.1.5, 3.5.4.9
  (6R)-5,10-methylene-5,6,7,8-tetrahydrofolate + NADP(+) = (6R)-5,10-methenyltetrahydrofolate + NADPH [RHEA:22812]
  (6R)-5,10-methenyltetrahydrofolate + H2O = (6R)-10-formyltetrahydrofolate + H(+) [RHEA:23700]
  Evidence for the pathway: by sequence model
Member: Serine hydroxymethyltransferase, gene glyA (Clos_1700), UniProt A8MGL7, EC 2.1.2.1
  (6R)-5,10-methylene-5,6,7,8-tetrahydrofolate + glycine + H2O = (6S)-5,6,7,8-tetrahydrofolate + L-serine [RHEA:15481]
  Cofactors: pyridoxal 5'-phosphate
  Location: Cytoplasm
  Evidence for the pathway: by sequence model
